# 4-Hydroxylamino-2,6-dinitrotoluene
KEGG compound C16392

Properties
- Formula: C7H7N3O5
- Exact mass: 213.0386
- Mol weight: 213.15

Reactions
- Trinitrotoluene + 2 NADPH + 2 H+ <=> 4-Hydroxylamino-2,6-dinitrotoluene + 2 NADP+ + H2O (R08014, EC 1.-.-.-)
- 4-Hydroxylamino-2,6-dinitrotoluene + 2 NADPH + 2 H+ <=> 2,4-Dihydroxylamino-6-nitrotoluene + 2 NADP+ + H2O (R08015, EC 1.7.1.-)
- Trinitrotoluene + 2 NADH + 2 H+ <=> 4-Hydroxylamino-2,6-dinitrotoluene + 2 NAD+ + H2O (R08017, EC 1.-.-.-)
- 4-Hydroxylamino-2,6-dinitrotoluene + NADH + H+ <=> 4-Amino-2,6-dinitrotoluene + NAD+ + H2O (R08018, EC 1.7.1.-)
- 4-Hydroxylamino-2,6-dinitrotoluene + NADPH + H+ <=> 4-Amino-2,6-dinitrotoluene + NADP+ + H2O (R08019, EC 1.7.1.-)
- 4 4-Hydroxylamino-2,6-dinitrotoluene + Oxygen <=> 2 2,2',6,6'-Tetranitro-4,4'-azoxytoluene + 4 H2O (R08020)
- 2 4-Hydroxylamino-2,6-dinitrotoluene + 2 2-Hydroxylamino-4,6-dinitrotoluene + Oxygen <=> 2 2,4',6,6'-Tetranitro-2',4-azoxytoluene + 4 H2O (R08037)

Pathways
- Nitrotoluene degradation (map00633)
- Microbial metabolism in diverse environments (map01120)

Cross-references
- CAS: 59283-75-9
- PubChem: 47205690
- ChEBI: 20408
- J-GLOBAL: J652.388I
